Caption: Diagrammatic representation of the in silico strain of Helicobacter pylori and its used exchange fluxes. Other inputs from minimal medium (data not shown) were allowed, but only the inputs taken up by the system in this study are indicated. Carbon sinks include acetate, succinate, formate, and lactate. Target outputs include asparagine, aspartic acid, cysteine, glutamine, glutamic acid, glycine, lysine, proline, serine, threonine, tryptophan, tyrosine, the set of nonessential amino acids, and the set of nucleotides.
Paper: Determination of Redundancy and Systems Properties of the Metabolic Network of Helicobacter pylori Using Genome-Scale Extreme Pathway Analysis. Nathan D. Price, et al. Genome Res. 2002 May;12(5):760-769. PMC186586, F2
Pathway figure: Diagrammatic representation of the in silico strain of Helicobacter pylori and its used exchange fluxes
